Reaction: (9Z)-octadecenoyl-CoA + 1,2-Diacyl-sn-glycerol (1,2-di-(11Z)-octadecenoyl, 18:1(11Z)/18:1(11Z)) = CoA + Triacylglycerol (18:1(11Z)/18:1(11Z)/18:1(9Z))
Not balanced or not checked.
Compounds:
- (9Z)-octadecenoyl-CoA (MNXM1364155; chebi:57387), C39H64N7O17P3S, charge -4, SMILES CCCCCCCC/C=C\CCCCCCCC(=O)SCCNC(=O)CCNC(=O)[C@H](O)C(C)(C)COP(=O)([O-])OP(=O)([O-])OC[C@H]1O[C@@H](N2C=NC3=C2N=CN=C3N)[C@H](O)[C@@H]1OP(=O)([O-])[O-]
- 1,2-Diacyl-sn-glycerol (1,2-di-(11Z)-octadecenoyl, 18:1(11Z)/18:1(11Z)) (MNXM145577; biggM:12dgr18111Z18111Z)
- CoA (MNXM727276; chebi:57287), C21H32N7O16P3S, charge -4, SMILES CC(C)(COP(=O)([O-])OP(=O)([O-])OC[C@H]1O[C@@H](N2C=NC3=C2N=CN=C3N)[C@H](O)[C@@H]1OP(=O)([O-])[O-])[C@@H](O)C(=O)NCCC(=O)NCCS
- Triacylglycerol (18:1(11Z)/18:1(11Z)/18:1(9Z)) (MNXM728165; seedM:cpd30584)

The same reaction in each source database:
- ModelSEED: Oleoyl-CoA + 1,2-Diacyl-sn-glycerol (1,2-di-(11Z)-octadecenoyl, 18:1(11Z)/18:1(11Z)) = CoA + Triacylglycerol (18:1(11Z)/18:1(11Z)/18:1(9Z))

Names: acyl-CoA: diacylglycerol acyltransferase (18:1(9Z)); R_ACOADAGAT18111Z18111Z1819Z

Source identifiers: ModelSEED rxn34820
MetaNetX MNXR180719
